Mgat2 (MGI:MGI:2384966)
Organism: Mus musculus
Type: Gene Ontology causal activity model

Annotated activities:
- Mgat2 has alpha-1,6-mannosylglycoprotein 2-beta-N-acetylglucosaminyltransferase activity [mutant phenotype: PMID 12417412]
- Mgat2 acts causally upstream of or within protein N-linked glycosylation [mutant phenotype: PMID 12417412]